a ribonucleotide in rRNA + S-adenosyl-L-methionine = a 2'-O-methylribonucleotide in rRNA + S-adenosyl-L-homocysteine + H(+)
Rhea reaction RHEA:48628

Left side:
- a ribonucleotide in rRNA: GENERIC:12164; reactive part ribonucleotide residue (CHEBI:90675)
- S-adenosyl-L-methionine [S-adenosyl-L-methionine zwitterion]: CHEBI:59789; formula C15H23N6O5S, charge 1; SMILES C[S+](CC[C@H]([NH3+])C(=O)[O-])C[C@H]1O[C@@H](n2cnc3c(N)ncnc32)[C@H](O)[C@@H]1O
Right side:
- a 2'-O-methylribonucleotide in rRNA: GENERIC:12165; reactive part 2'-O-methylribonucleotide residue (CHEBI:90676)
- S-adenosyl-L-homocysteine [S-adenosyl-L-homocysteine zwitterion]: CHEBI:57856; formula C14H20N6O5S, charge 0; SMILES Nc1ncnc2c1ncn2[C@@H]1O[C@H](CSCC[C@H]([NH3+])C(=O)[O-])[C@@H](O)[C@H]1O
- H(+) [hydron]: CHEBI:15378; formula H, charge 1; SMILES [H+]
Reaction SMILES (left to right): *O[C@H]1[C@@H](O)[C@H](*)O[C@@H]1COP(*)(=O)[O-].C[S+](CC[C@H]([NH3+])C(=O)[O-])C[C@H]1O[C@@H](N2C=NC3=C2N=CN=C3N)[C@H](O)[C@@H]1O>>*O[C@H]1[C@@H](OC)[C@H](*)O[C@@H]1COP(*)(=O)[O-].NC1=NC=NC2=C1N=CN2[C@@H]1O[C@H](CSCC[C@H]([NH3+])C(=O)[O-])[C@@H](O)[C@H]1O.[H+]
Status: approved, chemically balanced.
Gene Ontology function: GO:0062105 RNA 2'-O-methyltransferase activity
Specific form of: a ribonucleotide in RNA + S-adenosyl-L-methionine = a 2'-O-methylribonucleotide in RNA + S-adenosyl-L-homocysteine + H(+) (RHEA:58956)
General form of 11 reaction(s):
- guanosine(2251) in 23S rRNA + S-adenosyl-L-methionine = 2'-O-methylguanosine(2251) in 23S rRNA + S-adenosyl-L-homocysteine + H(+) (RHEA:24140)
- cytidine(2498) in 23S rRNA + S-adenosyl-L-methionine = 2'-O-methylcytidine(2498) in 23S rRNA + S-adenosyl-L-homocysteine + H(+) (RHEA:42788)
- cytidine(1402) in 16S rRNA + S-adenosyl-L-methionine = 2'-O-methylcytidine(1402) in 16S rRNA + S-adenosyl-L-homocysteine + H(+) (RHEA:42924)
- cytidine(1920) in 23S rRNA + S-adenosyl-L-methionine = 2'-O-methylcytidine(1920) in 23S rRNA + S-adenosyl-L-homocysteine + H(+) (RHEA:43200)
- cytidine(1409) in 16S rRNA + S-adenosyl-L-methionine = 2'-O-methylcytidine(1409) in 16S rRNA + S-adenosyl-L-homocysteine + H(+) (RHEA:43204)
- adenosine(1067) in 23S rRNA + S-adenosyl-L-methionine = 2'-O-methyladenosine(1067) in 23S rRNA + S-adenosyl-L-homocysteine + H(+) (RHEA:43212)
- guanosine(1370) in 16S rRNA + S-adenosyl-L-methionine = 2'-O-methylguanosine(1370) in 16S rRNA + S-adenosyl-L-homocysteine + H(+) (RHEA:47756)
- a guanosine in 21S rRNA + S-adenosyl-L-methionine = a 2'-O-methylguanosine in 21S rRNA + S-adenosyl-L-homocysteine + H(+) (RHEA:47772)
- guanosine(1145) in 16S rRNA + S-adenosyl-L-methionine = 2'-O-methylguanosine(1145) in 16S rRNA + S-adenosyl-L-homocysteine + H(+) (RHEA:47776)
- a uridine in rRNA + S-adenosyl-L-methionine = a 2'-O-methyluridine in rRNA + S-adenosyl-L-homocysteine + H(+) (RHEA:54152)
- guanosine(2553) in 23S rRNA + S-adenosyl-L-methionine = 2'-O-methylguanosine(2553) in 23S rRNA + S-adenosyl-L-homocysteine + H(+) (RHEA:73759)

Enzymes curated in Swiss-Prot (27 proteins, 23 organisms):
- Saccharomyces cerevisiae (strain ATCC 204508 / S288c) (Baker's yeast): NOP1, rRNA 2'-O-methyltransferase fibrillarin (P15646; physiological direction left-to-right; experimental; PMID:12215523)
- Arabidopsis thaliana (Mouse-ear cress): FIB2, rRNA 2'-O-methyltransferase fibrillarin 2 (Q94AH9; physiological direction left-to-right; curator inference; PMID:10829025); FIB1, rRNA 2'-O-methyltransferase fibrillarin 1 (Q9FEF8; physiological direction left-to-right; curator inference; PMID:10829025)
- Aspergillus fumigatus (strain ATCC MYA-4609 / CBS 101355 / FGSC A1100 / Af293) (Neosartorya fumigata): spb1, AdoMet-dependent rRNA methyltransferase spb1 (Q4WVH3; by sequence model)
- Aspergillus nidulans (strain FGSC A4 / ATCC 38163 / CBS 112.46 / NRRL 194 / M139) (Emericella nidulans): spb1, AdoMet-dependent rRNA methyltransferase spb1 (Q5BH88; by sequence model)
- Candida albicans (strain SC5314 / ATCC MYA-2876) (Yeast): SPB1, AdoMet-dependent rRNA methyltransferase SPB1 (Q59KF3; by sequence model)
- Candida glabrata (strain ATCC 2001 / BCRC 20586 / JCM 3761 / NBRC 0622 / NRRL Y-65 / CBS 138) (Yeast) (Nakaseomyces glabratus): SPB1, AdoMet-dependent rRNA methyltransferase SPB1 (Q6FX63; by sequence model)
- Cryptococcus deneoformans (strain B-3501A) (Cryptococcus neoformans var. neoformans serotype D): SPB1, AdoMet-dependent rRNA methyltransferase SPB1 (P0CS79; by sequence model)
- Cryptococcus deneoformans (strain JEC21 / ATCC MYA-565) (Cryptococcus neoformans var. neoformans serotype D): SPB1, AdoMet-dependent rRNA methyltransferase SPB1 (P0CS78; by sequence model)
- Debaryomyces hansenii (strain ATCC 36239 / CBS 767 / BCRC 21394 / JCM 1990 / NBRC 0083 / IGC 2968) (Yeast) (Torulaspora hansenii): SPB1, AdoMet-dependent rRNA methyltransferase SPB1 (Q6BNQ8; by sequence model)
- Dictyostelium discoideum (Social amoeba): fsjC, pre-rRNA 2'-O-ribose RNA methyltransferase (Q54NX0; by sequence model)
- Eremothecium gossypii (strain ATCC 10895 / CBS 109.51 / FGSC 9923 / NRRL Y-1056) (Yeast) (Ashbya gossypii): SPB1, AdoMet-dependent rRNA methyltransferase SPB1 (Q751U1; by sequence model)
- Gallus gallus (Chicken): FTSJ3, pre-rRNA 2'-O-ribose RNA methyltransferase FTSJ3 (Q5ZKM1; by sequence model)
- Homo sapiens (Human): FBL, rRNA 2'-O-methyltransferase fibrillarin (P22087; physiological direction left-to-right; by similarity); FTSJ3, pre-rRNA 2'-O-ribose RNA methyltransferase FTSJ3 (Q8IY81; by sequence model)
- Kluyveromyces lactis (strain ATCC 8585 / CBS 2359 / DSM 70799 / NBRC 1267 / NRRL Y-1140 / WM37) (Yeast) (Candida sphaerica): SPB1, AdoMet-dependent rRNA methyltransferase SPB1 (Q6CV12; by sequence model)
- Mus musculus (Mouse): Fbl, rRNA 2'-O-methyltransferase fibrillarin (P35550; physiological direction left-to-right; by similarity); Ftsj3, pre-rRNA 2'-O-ribose RNA methyltransferase FTSJ3 (Q9DBE9; by sequence model)
- Mycosarcoma maydis (Corn smut fungus) (Ustilago maydis): SPB1, AdoMet-dependent rRNA methyltransferase SPB1 (Q4P6G5; by sequence model)
- Neurospora crassa (strain ATCC 24698 / 74-OR23-1A / CBS 708.71 / DSM 1257 / FGSC 987): spb1, AdoMet-dependent rRNA methyltransferase spb1 (Q9P6V8; by sequence model)
- Pongo abelii (Sumatran orangutan) (Pongo pygmaeus abelii): FTSJ3, pre-rRNA 2'-O-ribose RNA methyltransferase FTSJ3 (Q5RAS1; by sequence model)
- Pyricularia oryzae (strain 70-15 / ATCC MYA-4617 / FGSC 8958) (Rice blast fungus) (Magnaporthe oryzae): SPB1, AdoMet-dependent rRNA methyltransferase SPB1 (Q52C47; by sequence model)
- Rattus norvegicus (Rat): Fbl, rRNA 2'-O-methyltransferase fibrillarin (P22509; physiological direction left-to-right; by similarity); Ftsj3, pre-rRNA 2'-O-ribose RNA methyltransferase FTSJ3 (Q5RJT2; by sequence model)
- Schizosaccharomyces pombe (strain 972 / ATCC 24843) (Fission yeast): spb1, AdoMet-dependent rRNA methyltransferase spb1 (O42832; by sequence model)
- Xenopus laevis (African clawed frog): fbl, rRNA 2'-O-methyltransferase fibrillarin (P22232; physiological direction left-to-right; by similarity)
- Yarrowia lipolytica (strain CLIB 122 / E 150) (Yeast) (Candida lipolytica): SPB1, AdoMet-dependent rRNA methyltransferase SPB1 (Q6C9Q1; by sequence model)

Literature: PMID:22195017
